Target: PHF21A
Organism: Homo sapiens
Identifier: Q96BD5
Protein name: PHD finger protein 21A

Regulation collected from pathway and interaction resources:
EPAS1 (Endothelial PAS domain-containing protein 1) regulates transcription of PHF21A [PAZAR; PMID 20061373]
FOXP3 (Forkhead box protein P3) regulates transcription of PHF21A [HTRIdb; PMID 20554955]
STAT6 (Signal transducer and activator of transcription 6) regulates transcription of PHF21A [PAZAR; PMID 21828071]
Binding partners, no direction known: BANP [HuRI, IntAct; PMID 25416956, 31515488, 32296183]; FHL2 [HINT, HuRI, IntAct; PMID 33961781, 32296183]; FHL3 [HuRI, IntAct; PMID 25416956, 31515488, 32296183]; HDAC1 [HINT, HPRD, SPIKE; PMID 15325272, 23752268, 33961781, 35271311, 16189514]; HDAC2 [HINT, HPRD; PMID 15325272, 21258344, 23752268, 35271311]; HMG20B [HINT, HPRD; PMID 15325272, 33961781]; LPXN [HPRD, SPIKE; PMID 16189514]; NUP62 [HINT, HuRI, IntAct; PMID 33961781, 25416956, 31515488, 32296183]; RCOR1 [HINT, HPRD; PMID 15325272, 26751641, 33961781]

Intercellular roles and location: intracellular